IFNAR1
Type: protein
Organism: Homo sapiens
Identifier: P17181
Protein name: Interferon alpha/beta receptor 1

Curated causal relations that act on it:
1. IFNA1 up-regulates IFNAR1 by binding.
  Evidence (PMID 8181059; Homo sapiens): The present study describes a novel type i ifn receptor having the ability to bind and respond to several subtypes of ifn-a as well as to ifn-8. This 102 kda-51 kda receptor is essential for the activity of many type i ifns, as demonstrated with anti-receptor antibodies.
2. IFNB1 (Interferon beta) up-regulates the activity of IFNAR1 by binding.
  Evidence (PMID 11278538; Chlorocebus aethiops, COS cell): Ifn-alpha, ifn-beta, and ifn-omega, induce somewhat different cellular effects but act through a common receptor complex, ifnar, composed of subunits ifnar-1 and ifnar-2.
3. IFNB1 (Interferon beta) up-regulates IFNAR1 by binding.
  Evidence (PMID 11278538; Homo sapiens): Ifn-alpha, ifn-beta, and ifn-omega, induce somewhat different cellular effects but act through a common receptor complex, ifnar, composed of subunits ifnar-1 and ifnar-2.
4. IFNW1 (Interferon omega-1) up-regulates IFNAR1 by binding.
  Evidence (PMID 11278538; Homo sapiens): Ifn-alpha, ifn-beta, and ifn-omega, induce somewhat different cellular effects but act through a common receptor complex, ifnar, composed of subunits ifnar-1 and ifnar-2.
5. TYK2 (Non-receptor tyrosine-protein kinase TYK2) up-regulates the activity of IFNAR1 by phosphorylation at Tyr481 (PSSSIDEyFSEQPLK), Tyr466 (VFLRCINyVFFPSLK).
  Evidence (PMID 7526154; Homo sapiens): In this report, we demonstrate that the alpha subunit of the type I IFN receptor (IFN-R) corresponds to the product of a previously cloned receptor subunit cDNA and, further, that the p135tyk2 tyrosine kinase directly binds and tyrosine phosphorylates this receptor subunit.These data support the hypothesis that the Tyk2 protein functions as part of a receptor complex to initiate intracellular signaling in response to type I IFNs
  Evidence (PMID 8605876; in vitro): We demonstrate that, in vitro, p135tyk2 phosphorylates two tyrosines on IFNaR1. A phosphopeptide corresponding to the major phosphorylation site (Tyr466) binds STAT2, but not STAT1, in an SH-2-dependent manner. Furthermore, only latent, non-phosphorylated STAT2 interacts with this phosphopeptide. When this phosphopeptide is introduced into permeabilized cells, the IFN alpha-dependent tyrosine phosphorylation of both STATs is blocked. Finally, mutant versions of IFNaR1, in which Tyr466 is changed to phenylalanine, can act in a dominant negative manner to inhibit phosphorylation of STAT2.